MNXR102732: PI45PLC 16 0 20 4

Reaction: 1D-myo-inositol 1,4,5-trisphosphate (MNXM1103971) + Dag hs 16 0 20 4 (MNXM146134) = Pail45p hs 16 0 20 4 (MNXM147560) + H2O (WATER)
Not balanced or not checked.

The same reaction in each source database:
- BiGG PI45PLC_16_0_20_4 (PI45PLC 16 0 20 4): H+ + 1D myo Inositol 1 4 5 trisphosphate C6H9O15P3 + Dag hs 16 0 20 4[c] = H2O H2O + Pail45p hs 16 0 20 4[c]
